Roxadustat, a Hypoxia-Inducible Factor 1A Activator, Attenuates Both Long- and Short-Term Alcohol-Induced Alcoholic Liver Disease
Roxadustat, a Hypoxia-Inducible Factor 1α Activator, Attenuates Both Long- and Short-Term Alcohol-Induced Alcoholic Liver Disease. Yongyao Gao, et al. Front Pharmacol. 2022;13:895710. PMC9127324, F7

Schematic diagram of the role of roxadustat in ALD. Roxadustat reduces long- and short-term alcohol-induced liver damage. Activation of HIF-1α ameliorates fatty acid accumulation by regulating SERBP1c and ChREBPα in acute ALD mice while improving the lipid metabolism through the PPARα pathway in chronic ALD mice. Roxadustat blocks the expression of long-term alcohol treatment-induced inflammatory cytokines TNF-α and IL-1β. Meanwhile, roxadustat reduces oxidative stress by reducing hepatic CYP2E1 to keep ROS at a low level in those two mouse models. We indicate that roxadustat may be a potential drug for ALD.

Possible Mus musculus genes, matched automatically to the figure's text: Hif1a, Fasn, Ppara
